Regulon: BirA regulon
Species: Anoxybacillus flavithermus WK1
Database: RegPrecise 3
Biological process: Biotin biosynthesis
Effector: Biotin
Regulator family: BirA
Regulator locus tag: Aflv_1125
Regulog: BirA - Bacillales
Regulator type: Transcription factor
Regulation mode: repressor
Size: 7 genes in 4 operons
Method: comparative genomics reconstruction; positions are relative to the first gene's start codon

Regulated operons:
Operon bioF-bioH-bioC
  Site: ATGTAAAC-(15)-GTTTACAA at -45 (score 8.5)
  bioF (Aflv_1163): 8-amino-7-oxononanoate synthase (EC 2.3.1.47)
  bioH (Aflv_1164): Biotin synthesis protein bioH
  bioC (Aflv_1165): SAM-dependent methyltransferase
Operon bioD-bioA
  Site: TTGTTAAC-(15)-GTTGACAA at -52 (score 8.7)
  bioD (Aflv_1070): Dethiobiotin synthetase (EC 6.3.3.3)
  bioA (Aflv_1071): Adenosylmethionine-8-amino-7-oxononanoate aminotransferase (EC 2.6.1.62)
Operon bioY1
  Site: TCGTTAAC-(15)-GTTAACAA at -31 (score 8.1)
  bioY1 (Aflv_2398): Substrate-specific component BioY of biotin ECF transporter
Operon bioB
  Site: TTGTTAAC-(15)-GTTGACAT at -55 (score 8.7)
  bioB (Aflv_1376): Biotin synthase (EC 2.8.1.6)
